MNXR110607: R06879

Reaction: bisphenol A (MNXM2643) + bromide (MNXM740736) = 3-monobromobisphenol A (MNXM6831)
Not balanced or not checked.
Compounds:
- bisphenol A (MNXM2643; chebi:33216), C15H16O2, charge 0, SMILES CC(C)(C1=CC=C(O)C=C1)C1=CC=C(O)C=C1
- bromide (MNXM740736; chebi:15858), Br, charge -1, SMILES [Br-]
- 3-monobromobisphenol A (MNXM6831; chebi:33220), C15H15BrO2, charge 0, SMILES CC(C)(C1=CC=C(O)C=C1)C1=CC=C(O)C(Br)=C1
EC numbers: 1.97.1.-

The same reaction in each source database:
- KEGG R06879: Monobromobisphenol A <=> Bisphenol A + Hydrobromic acid
- ModelSEED rxn04688 (R06879): H+ + Monobromobisphenol A = HBr + Bisphenol A
